(3R)-hydroxy-(8Z,11Z,14Z,17Z,20Z,23Z)-hexacosahexaenoyl-CoA (cpd40747) in ModelSEED biochemistry

formula C47H70N7O18P3S, charge -4; SMILES CC/C=C\C/C=C\C/C=C\C/C=C\C/C=C\C/C=C\CCCC[C@@H](O)CC(=O)SCCNC(=O)CCNC(=O)[C@H](O)C(C)(C)COP(=O)([O-])OP(=O)([O-])OC[C@H]1O[C@@H](n2cnc3c(N)ncnc32)[C@H](O)[C@@H]1OP(=O)([O-])[O-]; InChIKey HJHGIVNGUOBMSF-BDGXUZSASA-J

Synonyms: (3R,8Z,11Z,14Z,17Z,20Z,23Z)-hydroxyhexacosahexaenoyl-coenzyme A(4-); (R)-3-OH-C26:6(omega-3)-CoA(4-); (R)-3-hydroxy-(8Z,11Z,14Z,17Z,20Z,23Z)-hexacosahexaenoyl-CoA(4-); (R)-3-hydroxy-(8Z,11Z,14Z,17Z,20Z,23Z)-hexacosahexaenoyl-coenzyme A(4-); 3'-phosphonatoadenosine 5'-{3-[(3R)-3-hydroxy-4-({3-[(2-{[(3R,8Z,11Z,14Z,17Z,20Z,23Z)-3-hydroxyhexacosa-8,11,14,17,20,23-hexaenoyl]sulfanyl}ethyl)amino]-3-oxopropyl}amino)-2,2-dimethyl-4-oxobutyl] diphosphate}; D-3-hydroxy-(8Z,11Z,14Z,17Z,20Z,23Z)-hexacosahexaenoyl-CoA(4-)

ChEBI 76491

Formed in:
- NADPH + H+ + 3-oxo-(8Z,11Z,14Z,17Z,20Z,23Z)-hexacosahexaenoyl-CoA <=> NADP + (3R)-hydroxy-(8Z,11Z,14Z,17Z,20Z,23Z)-hexacosahexaenoyl-CoA (rxn51014)
Consumed in:
- (3R)-hydroxy-(8Z,11Z,14Z,17Z,20Z,23Z)-hexacosahexaenoyl-CoA <=> H2O + (2E,8Z,11Z,14Z,17Z,20Z,23Z)-hexacosaheptaenoyl-CoA (rxn51015)